Complex: High-throughput cluster 333
Organism: Saccharomyces cerevisiae S288C
Source: YHTP2008, clusters from affinity purification and mass spectrometry

Subunits:
BUD6
YOR304CA

Related known complex: Actin-associated proteins